Reaction: Adenosine pentaphosphate + AMP = Diadenosine hexaphosphate + H2O
Not balanced or not checked.
Compounds:
- Adenosine pentaphosphate (MNXM1099930; sabiorkM:30495)
- AMP (MNXM728294; chebi:456215), C10H12N5O7P, charge -2, SMILES NC1=NC=NC2=C1N=CN2[C@@H]1O[C@H](COP(=O)([O-])[O-])[C@@H](O)[C@H]1O
- Diadenosine hexaphosphate (MNXM1099931; sabiorkM:30496)
- H2O (WATER; mnx:WATER), H2O, charge 0, SMILES [H]O[H]

The same reaction in each source database:
- SABIO-RK: H2O + Diadenosine hexaphosphate = AMP + Adenosine pentaphosphate

Names: diadenosine hexaphosphate hydrolase (AMP-forming)
EC numbers: 3.6.1.60 (diadenosine hexaphosphate hydrolase (AMP-forming))
Source identifiers: SABIO-RK 14631
MetaNetX MNXR172467
